MNXR160734: Phosphatidylinositol 4-phosphate 5-kinase

Reaction: Phosphatidylinositol 4 5 bisphosphate + 100 ADP = 1 Phosphatidyl 1D myo inositol 4 phosphate + 100 ATP
Not balanced or not checked.
Compounds:
- Phosphatidylinositol 4 5 bisphosphate (MNXM1094066; biggM:ptd145bp_LM)
- ADP (MNXM40333; chebi:456216), C10H12N5O10P2, charge -3, SMILES NC1=NC=NC2=C1N=CN2[C@@H]1O[C@H](COP(=O)([O-])OP(=O)([O-])[O-])[C@@H](O)[C@H]1O
- 1 Phosphatidyl 1D myo inositol 4 phosphate (MNXM1094069; biggM:ptd4ino_LM)
- ATP (MNXM3; chebi:30616), C10H12N5O13P3, charge -4, SMILES NC1=NC=NC2=C1N=CN2[C@@H]1O[C@H](COP(=O)([O-])OP(=O)([O-])OP(=O)([O-])[O-])[C@@H](O)[C@H]1O

The same reaction in each source database:
- BiGG PI4P5K_LM (Phosphatidylinositol 4-phosphate 5-kinase): ADP C10H12N5O10P2 + H+ + 0.01 Phosphatidylinositol 4 5 bisphosphate C4440H7724O1900P300 = ATP C10H12N5O13P3 + 0.01 1 Phosphatidyl 1D myo inositol 4 phosphate C4440H7824O1600P200
